Pathway: L-threonine biosynthesis
Organism: Natranaerobius thermophilus (strain ATCC BAA-1301 / DSM 18059 / JW/NM-WN-LF)

Class: Amino-acid biosynthesis

Sub-pathway: L-threonine from L-aspartate
Step 4 of 5: Homoserine kinase, gene thrB (Nther_0910), UniProt B2A8C9, EC 2.7.1.39
  L-homoserine + ATP = O-phospho-L-homoserine + ADP + H(+) [RHEA:13985]
  Location: Cytoplasm
  Evidence for the pathway: by sequence model
